A lipid-related gene of Danio rerio (LIPID MAPS Proteome Database).

Function: Participates in the reverse transport of cholesterol from tissues to the liver for excretion by promoting cholesterol efflux from tissues and by acting as a cofactor for the lecithin cholesterol acyltransferase (LCAT). {ECO:0000250}.
Similarity: Belongs to the apolipoprotein A1/A4/E family. {ECO:0000305}.
Subcellular Location: Secreted.
KEGG pathways: PPAR signaling pathway
Reactome pathways: Scavenging by Class A Receptors; Scavenging by Class B Receptors; Scavenging of heme from plasma
GO function: lipid binding (IEA)
GO process: cholesterol metabolic process (IEA); lipid transport (IEA); lipoprotein metabolic process (IEA)
GO component: extracellular region (IDA); high-density lipoprotein particle (IEA)
Domains: Apolipoprotein A/E

Name of this entry: apoa1a, apolipoprotein A-Ia (Danio rerio).